# PLM2 regulon

Organism: Saccharomyces cerevisiae S288c
Source: YEASTRACT+
Targets: 185 genes: 185 with DNA binding evidence, 0 with expression evidence, 0 with both
Sign: positive means that the factor raises the gene's expression

Chip-on-chip (direct evidence; Horak 2002, PMID 12464632). Strain S288c. Condition: YPD medium; mid-log phase. Genes bound (185):
PBY1, SIF2, CDC28, SEC66, GDT1, PDB1, ROT2, TAE1, UBX7, HAB1, APE3, VBA2, YCL046W, SYP1, RBK1, RAD18, BRE4, SHS1, YDL218W, RRI1, ASF2, RPL35A, YDL177C, AIR2, DHH1,
RPC53, CRD1, VCX1, YFH1, YDL114W, ATG20, KIN28, MSS2, RAM1, NUR1, RPS16B, BDF2, RAD57, RAD28, KRS1, LCB2, SED1, FOB1, YDR112W, TAF10, PLP1, UPS3, UPC2, MFB1, PCF11,
LYS4, GCN2, MGP12, PRO1, RSC3, TFB1, SKP1, LSM6, ARO80, CAD1, SNA2, YDR544C, HHY1, GCN4, NUG1, GCD11, FIR1, YER034W, ERG28, SPO73, FCY22, UTP7, PTC2, PRS2, AST2,
SSA4, RTR1, COG3, RAD4, PDA1, RPL22B, YFL012W, PTR3, RMD8, DSD1, IME4, TPN1, AIM14, SNF4, YGL114W, MST27, CAX4, UFD1, YGR069W, ESP1, YGR111W, NAT2, PTI1, MTR3, SNG1,
BRF1, CPD1, APL6, SNF6, MCO14, YHL012W, YAP3, QCR10, NCP1, MED6, TRR2, SPL2, RPC10, MRPL6, SSP1, FKH1, SIM1, YIL108W, DFG10, RPB3, HIS6, YIL001W, DAL7, HYR1, YJL175W,
URB2, PTK2, HAP4, CYT2, GPT2, COX12, ALT1, AVL9, FRE1, YPT7, HFD1, RPS10B, GFD1, YNL337W, PUS4, POL2, FOL1, INN1, RPC19, CSE2, SSK2, ZRG17, YNR048W, BIO4, YNR061C,
PUL4, CSS3, BSC6, NUF2, PEX15, DFG16, RPL3, MCA1, PNT1, SNC2, MNE1, HUT1, GUP2, UME1, VPS16, PHO85, GLN1, THP3, MCM16, YPR071W, ANT1, YPR130C, SPN1, GCV3, YAT1,
STU1, LSM2, RFT1, SCT1, CST26, YBR064W, HSP26, MTR4, BET4, YAR009C

Systematic name: YDR501W
Product: Plm2p
